L-tryptophan biosynthesis in Streptococcus thermophilus (strain ATCC BAA-250 / LMG 18311)

Class: Amino-acid biosynthesis

Sub-pathway: L-tryptophan from chorismate
Step 2 of 5: Anthranilate phosphoribosyltransferase, gene trpD (stu1591), UniProt Q5M347, EC 2.4.2.18
  N-(5-phospho-beta-D-ribosyl)anthranilate + diphosphate = 5-phospho-alpha-D-ribose 1-diphosphate + anthranilate [RHEA:11768]
  Cofactors: Mg(2+)
  Evidence for the pathway: by sequence model
Step 4 of 5: Indole-3-glycerol phosphate synthase, gene trpC (stu1590), UniProt Q5M348, EC 4.1.1.48
  1-(2-carboxyphenylamino)-1-deoxy-D-ribulose 5-phosphate + H(+) = (1S,2R)-1-C-(indol-3-yl)glycerol 3-phosphate + CO2 + H2O [RHEA:23476]
  Evidence for the pathway: by sequence model
Step 5 of 5: Tryptophan synthase alpha chain, gene trpA (stu1587), UniProt Q5M351, EC 4.2.1.20
  (1S,2R)-1-C-(indol-3-yl)glycerol 3-phosphate + L-serine = D-glyceraldehyde 3-phosphate + L-tryptophan + H2O [RHEA:10532]
  Function: The alpha subunit is responsible for the aldol cleavage of indoleglycerol phosphate to indole and glyceraldehyde 3-phosphate.
  Evidence for the pathway: by sequence model
Step 5 of 5: Tryptophan synthase beta chain, gene trpB (stu1588), UniProt Q5M350, EC 4.2.1.20
  (1S,2R)-1-C-(indol-3-yl)glycerol 3-phosphate + L-serine = D-glyceraldehyde 3-phosphate + L-tryptophan + H2O [RHEA:10532]
  Cofactors: pyridoxal 5'-phosphate
  Evidence for the pathway: by sequence model
